Curated chemical-gene interactions, Comparative Toxicogenomics Database
Organism: Homo sapiens

The compound results in increased expression of mRNA:
- AKR1B1, AKR1B10, AKR1C1, AKR1C3, FECH, FTL, G6PD, GCLC, GCLM, GSR, HMOX1, MAFG, ME1, NQO1, PGD, PTGR1, SRXN1, TXNRD1 (PMID 20566472)
- CXCL8 (PMID 27965148)

The compound affects the expression of mRNA:
- EMD, ESR1, GAL3ST1, NPR3 (PMID 19527780)
- CREB1, TNF (PMID 20385217)

The compound results in increased expression of protein:
- CXCL8 (PMID 31734321)

The compound results in decreased activity of protein:
- HSD3B1 (PMID 39159849)

The compound results in decreased expression of mRNA:
- NFKB1 (PMID 20385217)

Interactions in context:
- the compound inhibits the reaction [lipopolysaccharide, E coli O55-B5 results in increased secretion of CCL2 protein] (PMID 36416909)
- the compound inhibits the reaction [lipopolysaccharide, E coli O55-B5 results in increased secretion of CCL3 protein] (PMID 36416909)
- the compound inhibits the reaction [lipopolysaccharide, E coli O55-B5 results in increased secretion of CXCL8 protein] (PMID 36416909)
- the compound inhibits the reaction [afimoxifene inhibits the reaction [ESRRG protein binds to NCOA2 protein]] (PMID 23583298)
- the compound inhibits the reaction [lipopolysaccharide, E coli O55-B5 results in increased secretion of IL12B protein] (PMID 36416909)
- the compound inhibits the reaction [lipopolysaccharide, E coli O55-B5 results in increased secretion of TNF protein] (PMID 36416909)
- UGT1A10 protein results in increased glucuronidation of the compound (PMID 15117964)
- UGT1A3 protein results in increased glucuronidation of the compound (PMID 15117964)
- UGT1A7 protein results in increased glucuronidation of the compound (PMID 15117964)
- UGT1A8 protein results in increased glucuronidation of the compound (PMID 15117964)

Effects on cell and tissue processes:
- the compound results in increased keratinocyte activation, in Keratinocytes, Cell Line (PMID 26796489)
- the compound results in increased positive regulation of transcription from RNA polymerase II promoter in response to oxidative stress, in Keratinocytes, Cell Line (PMID 26796489)

Compound: methyl salicylate (MeSH C033069)
